Organism: Saccharomyces cerevisiae S288C
EC: 1.14.19.20
Location: Endoplasmic reticulum membrane; Multi-pass membrane protein (Probable)
General function: Involved in iron ion binding
Specific function: Catalyzes the introduction of a C-5 double bond in the B ring of ergosterol. May contribute to the regulation of ergosterol biosynthesis

## Pathways
Cholesterol biosynthesis and metabolism CE(10:0) (PW002545); Cholesterol biosynthesis and metabolism CE(12:0) (PW002548); Cholesterol biosynthesis and metabolism CE(14:0) (PW002544); Cholesterol biosynthesis and metabolism CE(16:0) (PW002550); Cholesterol biosynthesis and metabolism CE(18:0) (PW002551); Steroid biosynthesis (ec00100)

## Reactions
episterol + hydron + oxygen + Pentane => 5,7,24(28)-Ergostatrienol + water + ferricytochrome c
5a-cholesta-7,24-dien-3B-ol => 7,8-Didehydrodesmosterol
episterol + NADPH + hydron + oxygen => water + NADP + ergosta-5,7,24(28)-trien-3beta-ol

## Metabolites
NADPH; NADP; episterol; ergosta-5,7,24(28)-trien-3beta-ol; hydron; water; oxygen; 7,8-Didehydrodesmosterol; Pentane; ferricytochrome c; 5,7,24(28)-Ergostatrienol

## Gene Ontology
Component: organelle; membrane-bounded organelle; intracellular membrane-bounded organelle; endoplasmic reticulum
Function: catalytic activity; binding; ion binding; cation binding; metal ion binding; transition metal ion binding; iron ion binding; oxidoreductase activity
Process: carboxylic acid metabolic process; metabolic process; monocarboxylic acid metabolic process; cellular metabolic process; fatty acid metabolic process; fatty acid biosynthetic process; oxidation reduction; organic acid metabolic process; oxoacid metabolic process

## References
PMID 1864507, PMID 8180700, PMID 9169871, PMID 17322287, PMID 14562106, PMID 12872131, PMID 15995173, PMID 16847258

Protein: C-5 sterol desaturase (ERG3, YLR056W, UniProt P32353); also called Ergosterol Delta(5,6) desaturase, Sterol-C5-desaturase